SynGO synapse annotation of Rims2
Organism: Rattus norvegicus
Type: Gene Ontology causal activity model
Rationale: It is demonstrated with immuno-EM and immunofluorescence that RIM is specifically localizaed at the active zone in spinal cord and ribbon synapses. It makes use of two separate antibodies, plus additional controls (including secondary only). Wang et al. 2016 provides a knockout-control for the immunofluorescence, while Tang et.al. 2016 demonstrates the active zone localization using STORM microscopy. 10/2/2017 Pim: -Fig.3A: spinal cord --> wide-field microscopy -Fig3B: retinal ribbon synapse --> immuno-EM. Experimental description: Double and single immunofluorescence labeling of cryostat sections from rat spinal cord and bovine retina was performed27 with two independent polyclonal Rim antibodies and multiple monoclonal antibodies to synaptic vesicle proteins.

Annotated activities:
1. activity of Rims2 [electron microscopy, immunodetection assay, wide-field fluorescence microscopy: PMID 9252191]
   occurs in: presynaptic active zone cytoplasmic component (part of photoreceptor ribbon synapse) [PMID 9252191]
2. activity of Rims2 [electron microscopy, immunodetection assay, wide-field fluorescence microscopy: PMID 9252191]
   occurs in: presynaptic active zone cytoplasmic component (part of spinal cord) [PMID 9252191]

Gene products: Rims2